Ccdc154 Mus - PMID:20121924 - KRC
GO-CAM causal activity model. Organism: Mus musculus.
Why does Annotation Preview show a term for 'cellular homeostasis'?
it also shows that an osteoclast autonomous function is required for bone resorption and also rescues root formation of molar teeth (i.e. odontogenesis of dentin-containing tooth) as well as tooth eruption of incisors
this paper has mutant phenotype evidence for 4 BP terms - bone mineralization involved in bone maturation (GO:0035630) - tooth eruption (GO:0044691) - odontogenesis of dentin-containing tooth (GO:0042475) - bone resorption (GO:0045453)
Gene products: Ccdc154

Steps, upstream to downstream:
1. activity of Ccdc154 [mutant phenotype: PMID 20121924]
   occurs in: osteoclast [PMID 20121924]
   is causally upstream of or within bone mineralization involved in bone maturation [mutant phenotype: PMID 20121924]; tooth eruption [mutant phenotype: PMID 20121924]; step 2 (odontogenesis of dentin-containing tooth) [mutant phenotype: PMID 20121924]; bone resorption [mutant phenotype: PMID 20121924]
2. odontogenesis of dentin-containing tooth
   occurs in: tooth root [PMID 20121924]